Complex: Nherf1-Fzd4-Vangl2 complex
Species: Mus musculus
Database: CORUM
Description: NHERF1 promotes the interaction of Vangl2 with Fzd4 by acting as a scaffold linking both proteins. NHERF1 is required for the apical localization of Vangl2 in ependyma.
Synonyms: Slc9a3r1-Fzd4-Vangl2 complex
Functions: cilium assembly; Wnt signaling pathway, planar cell polarity pathway
Cell line: HEK293S GnTI cells
Purification: coimmunoprecipitation; fluorescence technologies
Reference: PMID 27055101

Subunits (3):
- Fzd4 (frizzled class receptor 4): Frizzled-4
- Nherf1 (NHERF family PDZ scaffold protein 1): Na(+)/H(+) exchange regulatory cofactor NHE-RF1
- Vangl2 (VANGL planar cell polarity 2): Vang-like protein 2
